A mathematical model

10. rx00532 (biochemical reaction): CA [peroxisome] => CA-CoA
   modifier: BZO1[AT1G65880]
   note:Our results indicate that CA is [...] activated by BZO1 to produce cinnamoyl-CoA for β-oxidation.
11. rx00087 (non-covalent binding): EDS1[AT3G48090] [nucleus] + PAD4[AT3G52430] [nucleus] => EDS1|PAD4
12. rx00090 (non-covalent binding): EDS1|PAD4 + MPK3,6[AT2G43790,AT3G45640] [cytoplasm] (s_MPK36_cyt_pa) => EDS1|MPK3|PAD4
13. rx00664 (non-covalent binding): VPg [cytoplasm] (s_VPg_cyt_pa) + SERPIN1[AT1G47710] => SERPIN1|VPg
   note:To gain insights about the interaction between potyviral NIa and the host cell during infection, we constructed Tobacco etch virus (TEV, genus Potyvirus) infectious clones in which the VPg or the NIaPro domains of NIa were tagged with the affinity polypeptide Twin-Strep-tag and identified the host proteins targeted by the viral proteins by affinity purification followed by mass spectrometry analysis (AP-MS). note:fix-form:complex-substrate-active
14. rx00665 (non-covalent binding): VPg [cytoplasm] (s_VPg_cyt_pa) + clpP1[ATCG00670] => CLPP1|VPg
   note:To gain insights about the interaction between potyviral NIa and the host cell during infection, we constructed Tobacco etch virus (TEV, genus Potyvirus) infectious clones in which the VPg or the NIaPro domains of NIa were tagged with the affinity polypeptide Twin-Strep-tag and identified the host proteins targeted by the viral proteins by affinity purification followed by mass spectrometry analysis (AP-MS). note:fix-form:complex-substrate-active
15. rx00668 (non-covalent binding): VPg [cytoplasm] (s_VPg_cyt_pa) + FQR1[AT5G54500] => FQR1|VPg
   note:To gain insights about the interaction between potyviral NIa and the host cell during infection, we constructed Tobacco etch virus (TEV, genus Potyvirus) infectious clones in which the VPg or the NIaPro domains of NIa were tagged with the affinity polypeptide Twin-Strep-tag and identified the host proteins targeted by the viral proteins by affinity purification followed by mass spectrometry analysis (AP-MS). note:fix-form:complex-substrate-active
16. rx00663 (non-covalent binding): VPg [cytoplasm] (s_VPg_cyt_pa) + PR-3 like[AT2G43590] => PR-3|VPg
   note:To gain insights about the interaction between potyviral NIa and the host cell during infection, we constructed Tobacco etch virus (TEV, genus Potyvirus) infectious clones in which the VPg or the NIaPro domains of NIa were tagged with the affinity polypeptide Twin-Strep-tag and identified the host proteins targeted by the viral proteins by affinity purification followed by mass spectrometry analysis (AP-MS). note:fix-form:complex-substrate-active
17. rx00220 (non-covalent binding): HC-Pro + TDX[AT3G17880] => HC-Pro|TDX
   note:fix-form:complex-substrate-active
18. rx00221 (non-covalent binding): P3 + RBC[AT1G67090,AT5G38430,ATCG00490] => P3|RBC
   note:fix-form:complex-substrate-active
19. rx00607: (nothing) => NAC055[AT3G15500] [nucleus]
   modifier: AREB/ABF[AT1G45249,AT1G49720,AT3G19290,AT4G34000] [cytoplasm] (s_AREBABF_cyt_pa)
   note:Promoter fragments of the NAC072, NAC019, and NAC055 genes contain ABRE motifs, and was bound either ABF3 or ABF4 according to yeast one-hybrid assays
20. rx00226 (non-covalent binding): VPg [cytoplasm] (s_VPg_cyt_pa) + OBE1[AT3G07780] => OBE1|VPg
   note:fix-form:complex-substrate-active
21. rx00227 (non-covalent binding): VPg [cytoplasm] (s_VPg_cyt_pa) + RH8[AT4G00660] => RH8|VPg
   note:fix-form:complex-substrate-active
22. rx00671 (non-covalent binding): VPg [cytoplasm] (s_VPg_cyt_pa) + RPS12C[AT2G32060] => RPS12C|VPg
   note:To gain insights about the interaction between potyviral NIa and the host cell during infection, we constructed Tobacco etch virus (TEV, genus Potyvirus) infectious clones in which the VPg or the NIaPro domains of NIa were tagged with the affinity polypeptide Twin-Strep-tag and identified the host proteins targeted by the viral proteins by affinity purification followed by mass spectrometry analysis (AP-MS). note:fix-form:complex-substrate-active
23. rx00672 (non-covalent binding): VPg [cytoplasm] (s_VPg_cyt_pa) + MTI20.11[AT5G57860] => MTI20.11|VPg
   note:To gain insights about the interaction between potyviral NIa and the host cell during infection, we constructed Tobacco etch virus (TEV, genus Potyvirus) infectious clones in which the VPg or the NIaPro domains of NIa were tagged with the affinity polypeptide Twin-Strep-tag and identified the host proteins targeted by the viral proteins by affinity purification followed by mass spectrometry analysis (AP-MS). note:fix-form:complex-substrate-active
24. rx00228 (non-covalent binding): CRT[AT1G08450,AT1G09210,AT1G56340] [cytoplasm] (s_CRT_cyt_pa) + ETR[AT1G04310,AT1G66340,AT2G40940,AT3G04580,AT3G23150] [endoplasmic reticulum] (s_ETR_er_p) => CRT|ETR
25. rx00194 (non-covalent binding): Ca2+ [cytoplasm] + CRT[AT1G08450,AT1G09210,AT1G56340] [cytoplasm] (s_CRT_cyt_pa) => CRT|Ca2+
26. rx00197: SAMS[AT1G02500,AT2G36880,AT3G17390,AT4G01850] [endoplasmic reticulum] (s_SAMS_er_pa) => SAMS[AT1G02500,AT2G36880,AT3G17390,AT4G01850] [endoplasmic reticulum] (s_SAMS_er_p)
   modifier: HC-Pro
   note:Collectively, our results suggest that, during potyvirus infection, HCPro acts together with other viral proteins to inhibit SAM synthesis, one of the most critical steps in the methionine cycle. [...] In potyvirus-infected cells, HCPro acts together with other viral proteins to locally inhibit SAMS and SAHH.
27. rx00198: SAHH[AT3G23810] [endoplasmic reticulum] (s_SAHH_er_pa) => SAHH[AT3G23810] [endoplasmic reticulum] (s_SAHH_er_p)
   modifier: HC-Pro
   note:Collectively, our results suggest that, during potyvirus infection, HCPro acts together with other viral proteins to inhibit SAM synthesis, one of the most critical steps in the methionine cycle. [...] In potyvirus-infected cells, HCPro acts together with other viral proteins to locally inhibit SAMS and SAHH.
28. rx00053 (non-covalent binding): HSP90[AT2G04030,AT3G07770,AT4G24190,AT5G52640,AT5G56000,AT5G56010,AT5G56030] + RAR1[AT5G51700] + SGT1[AT4G11260,AT4G23570] => HSP90|RAR1|SGT1
   note:fix-form:complex-substrate-active
29. rx00673 (non-covalent binding): VPg [cytoplasm] (s_VPg_cyt_pa) + PR5[AT1G75040] => PR5|VPg
   note:To gain insights about the interaction between potyviral NIa and the host cell during infection, we constructed Tobacco etch virus (TEV, genus Potyvirus) infectious clones in which the VPg or the NIaPro domains of NIa were tagged with the affinity polypeptide Twin-Strep-tag and identified the host proteins targeted by the viral proteins by affinity purification followed by mass spectrometry analysis (AP-MS). note:fix-form:complex-substrate-activefix-form:complex-substrate-active
30. rx00199 (non-covalent binding): HC-Pro + AGO1[AT1G48410] [cytoplasm] (s_AGO1_cyt_pa) => AGO1,5,7,10|HC-Pro
   note:[...] we demonstrated that HCPro and AGO1 [...] interact with each other [...] in planta. These results [...] suggest the possibility that HCPro acts as an RNA silencing suppressor. note:fix-form:complex-substrate-active
31. rx00054 (non-covalent binding): EDS1|PAD4 + SAGs[AT5G14930,AT5G45890] => EDS1|PAD4|SAG
   note:fix-form:complex-substrate-active
32. rx00200 (non-covalent binding): CI + AGO1[AT1G48410] [cytoplasm] (s_AGO1_cyt_pa) => AGO1,5,7,10|CI
   note:fix-form:complex-substrate-active
33. rx00201 (non-covalent binding): CPIP[AT1G10350,AT3G08910] + CP => CP|CPIP
   note:fix-form:complex-substrate-active
34. rx00546: ATG13A[AT3G49590] [cytoplasm] (s_ATG13A_cyt_pa) => ATG13A[AT3G49590] [cytoplasm] (s_ATG13A_cyt_p)
   modifier: TORC1
   note:We demonstrated that ATG13 was directly phosphorylated by mTOR [...] Based on these results, we conclude that phosphorylation of ATG13 on Ser-224 and Ser-258 inhibits autophagy initiation
35. rx00204 (non-covalent binding): HC-Pro + DXPS2[AT4G15560] => DXPS2|HC-Pro
   note:fix-form:complex-substrate-active
36. rx00205 (non-covalent binding): HC-Pro + ATPB[ATCG00480] => ATPB|HC-Pro
   note:fix-form:complex-substrate-active
37. rx00055 (non-covalent binding): RIN4[AT3G25070] + NDR1[AT3G20600] => NDR1|RIN4
38. rx00207 (non-covalent binding): HC-Pro + MIND1[AT5G24020] => HC-Pro|MIND1
   note:We demonstrated that HC-Pro reduces the ATPase activity of NtMinD and enlarged chloroplasts are observed in HC-Pro transgenic tobacco. note:fix-form:complex-substrate-active
39. rx00211 (non-covalent binding): HC-Pro + PAA2[AT2G05840] => HC-Pro|PAA2
   note:fix-form:complex-substrate-active
40. rx00212 (non-covalent binding): HC-Pro + PBB2[AT5G40580] => HC-Pro|PBB2
   note:fix-form:complex-substrate-active
41. rx00099 (non-covalent binding): NPR1[AT1G64280] [nucleus] (s_NPR1_nuc_pa) + TGA2,5,6[AT3G12250,AT5G06950,AT5G06960] [nucleus] => NPR1|TGA2,5,6 [nucleus] (s_NPR1TGA256_nuc_c)
42. rx00903: D14[AT3G03990] [cytoplasm] (s_D14_cyt_p) => D14[AT3G03990] [cytoplasm] (s_D14_cyt_pa)
   modifier: MeCLA
   note:These results demonstrate that MeCLA, but not CL or CLA, can directly interact with AtD14 protein and induce the conformational change of the protein structure to transmit a signal as does GR24.
43. rx00057 (non-covalent binding): Rx[unknown] + RANGAP[AT3G63130] => RANGAP|Rx
44. rx00059 (non-covalent binding): GPAphid2[unknown] + RANGAP[AT3G63130] => GPAphid2|RANGAP
45. rx00571: (nothing) => SOC1[AT2G45660]
   modifier: AREB/ABF[AT1G45249,AT1G49720,AT3G19290,AT4G34000] [cytoplasm] (s_AREBABF_cyt_pa)
   note:ABF3 and ABF4 can directly induce the transcription of SUPPRESSOR OF OVEREXPRESSION OF CO 1 (SOC1), another key flowering gene
46. rx00213 (non-covalent binding): HC-Pro + PBE1[AT1G13060] => HC-Pro|PBE1
   note:fix-form:complex-substrate-active
47. rx00229 (non-covalent binding): OBE1[AT3G07780] + WRKY17[AT2G24570] => OBE1|WRKY17
48. rx00230 (non-covalent binding): WRKY11[AT4G31550] + OBE1[AT3G07780] => OBE1|WRKY11
49. rx00231 (non-covalent binding): CO[AT5G15840,SOTUB02G033400.1.1] + OBE1[AT3G07780] => CO|OBE1
50. rx00232 (non-covalent binding): COI1[AT2G39940] [nucleus] + RBC[AT1G67090,AT5G38430,ATCG00490] => COI1|RBC
51. rx00233 (non-covalent binding): JAZ[AT1G17380,AT1G19180,AT1G30135,AT1G48500,AT1G70700,AT1G72450,AT1G74950,AT2G34600,AT3G17860,AT3G43440,AT5G13220,AT5G20900] [nucleus] + RBC[AT1G67090,AT5G38430,ATCG00490] => JAZ|RBC
52. rx00667 (non-covalent binding): VPg [cytoplasm] (s_VPg_cyt_pa) + GAPC2[AT1G13440] => GAPC2|VPg
   note:To gain insights about the interaction between potyviral NIa and the host cell during infection, we constructed Tobacco etch virus (TEV, genus Potyvirus) infectious clones in which the VPg or the NIaPro domains of NIa were tagged with the affinity polypeptide Twin-Strep-tag and identified the host proteins targeted by the viral proteins by affinity purification followed by mass spectrometry analysis (AP-MS). note:fix-form:complex-substrate-active
53. rx00674 (non-covalent binding): VPg [cytoplasm] (s_VPg_cyt_pa) + AT3G17020[AT3G17020] => AT3G17020|VPg
   note:To gain insights about the interaction between potyviral NIa and the host cell during infection, we constructed Tobacco etch virus (TEV, genus Potyvirus) infectious clones in which the VPg or the NIaPro domains of NIa were tagged with the affinity polypeptide Twin-Strep-tag and identified the host proteins targeted by the viral proteins by affinity purification followed by mass spectrometry analysis (AP-MS). note:fix-form:complex-substrate-active
54. rx00580: HEN1[AT4G20910] [cytoplasm] (s_HEN1_cyt_pa) => HEN1[AT4G20910] [cytoplasm] (s_HEN1_cyt_p)
   modifier: HC-Pro
   note:Here, we demonstrated that recombinant Zucchini yellow mosaic virus (ZYMV) HC-Pro inhibited the methyltransferase activity of HEN1 in vitro
55. rx00619 (degradation): VPg [cytoplasm] (s_VPg_cyt_p) => (nothing)
   modifier: PUB15[AT5G42340]
   note:we followed a high-throughput yeast two-hybrid screening to identify 378 novel virus-host protein-protein interactions between Turnip mosaic virus (TuMV)
56. rx00515 (biochemical reaction): IsoChor-9-Glu => SA [cytoplasm] + N-pyruvoyl-L-Glu
   modifier: EPS1[AT5G67160]
   note:EPS1, a BAHD acyltransferase-family protein, ..... produces SA from the isochorismoyl-glutamate A substrate
57. rx00234: GST[AT1G02920,AT1G02930,AT1G17170,AT2G02930,AT2G47730,AT4G02520] [cytoplasm] (s_GST_cyt_pa) => GST[AT1G02920,AT1G02930,AT1G17170,AT2G02930,AT2G47730,AT4G02520] [cytoplasm] (s_GST_cyt_p)
   modifier: SA [cytoplasm]
58. rx00237 (non-covalent binding): flg22 + FLS2[AT5G46330] + BAK1[AT4G33430] => BAK1|FLS2|flg22
59. rx00242 (non-covalent binding): MKS1[AT3G18690] + WRKY33[AT2G38470] [nucleus] (s_WRKY33_nuc_p) => MKS1|WRKY33
60. rx00214 (non-covalent binding): CI + PSAK[AT1G30380] => CI|PSAK
   note:fix-form:complex-substrate-active
61. rx00283 (non-covalent binding): GA + GID[AT3G05120,AT3G63010,AT4G24210,AT5G27320,LOC_OS02G36974,LOC_OS05G33730] => GA|GID1
62. rx00289 (non-covalent binding): SLR1[LOC_OS06G03710] + GA|GID1 => GA|GID1|SLR1
63. rx00292 (non-covalent binding): GA|GID1 + DELLA[AT1G14920,AT1G66350,AT2G01570,AT3G03450,AT5G17490] [nucleus] => DELLA|GA|GID1
   note:fix-form:complex-substrate-active
64. rx00122 (non-covalent binding): ESP[AT1G54040] + WRKY53[AT4G23810] => ESP|WRKY53
65. rx00125 (non-covalent binding): WRKY30[AT5G24110] + WRKY53[AT4G23810] => WRKY30|WRKY53
66. rx00128 (non-covalent binding): JAZ[AT1G17380,AT1G19180,AT1G30135,AT1G48500,AT1G70700,AT1G72450,AT1G74950,AT2G34600,AT3G17860,AT3G43440,AT5G13220,AT5G20900] [nucleus] + WRKY57[AT1G69310] => JAZ|WRKY57
67. rx00130 (non-covalent binding): AUX/IAA[AT1G04100,AT1G04240,AT1G04250,AT1G04550,AT1G15050,AT1G15580,AT1G51950,AT1G52830,AT1G80390,AT2G01200,AT2G22670,AT2G33310,AT2G46990,AT3G04730,AT3G15540,AT3G16500,AT3G17600,AT3G23030,AT3G23050,AT3G62100,AT4G14550,AT4G14560,AT4G28640,AT4G29080,AT4G32280,AT5G25890,AT5G43700,AT5G57420,AT5G65670] + WRKY57[AT1G69310] => AUX/IAA|WRKY57
68. rx00156 (non-covalent binding): SCL14[AT1G07530] + TGA2,5,6[AT3G12250,AT5G06950,AT5G06960] [nucleus] => SCL14|TGA2,5,6
69. rx00159 (non-covalent binding): DELLA[AT1G14920,AT1G66350,AT2G01570,AT3G03450,AT5G17490] [nucleus] + JAZ[AT1G17380,AT1G19180,AT1G30135,AT1G48500,AT1G70700,AT1G72450,AT1G74950,AT2G34600,AT3G17860,AT3G43440,AT5G13220,AT5G20900] [nucleus] => DELLA|JAZ
   note:fix-form:complex-substrate-active
70. rx00162 (non-covalent binding): DELLA[AT1G14920,AT1G66350,AT2G01570,AT3G03450,AT5G17490] [nucleus] + MYC2[AT1G32640] [nucleus] (s_MYC2_nuc_pa) => DELLA|MYC
   note:fix-form:complex-substrate-active
71. rx00295 (non-covalent binding): GID[AT3G05120,AT3G63010,AT4G24210,AT5G27320,LOC_OS02G36974,LOC_OS05G33730] => GID|SCF
72. rx00310 (non-covalent binding): LSD1[AT4G20380] + CAT[AT1G20620,AT1G20630,AT4G35090,SOTUB12G027890.1.1] [peroxisome] (s_CAT_per_pa) => CAT|LSD1
73. rx00312: ACX[AT1G06290,AT2G35690,AT4G16760,AT5G65110,SOTUB10G008540.1.1] [peroxisome] (s_ACX_per_p) => ACX[AT1G06290,AT2G35690,AT4G16760,AT5G65110,SOTUB10G008540.1.1] [peroxisome] (s_ACX_per_pa)
   modifier: CAT[AT1G20620,AT1G20630,AT4G35090,SOTUB12G027890.1.1] [peroxisome] (s_CAT_per_pa)
74. rx00319 (non-covalent binding): D14[AT3G03990] [cytoplasm] (s_D14_cyt_pa) + MAX2[AT2G42620] => D14|MAX2|SCF
75. rx00323 (biochemical reaction): tRNA-adenine + DMAPP => prenyl-tRNA
   modifier: IPT2,9[AT2G27760,AT5G20040]
   KEGG map00908
76. rx00333 (biochemical reaction): cZ-riboside => cZ-ribotide
   modifier: ADK[AT3G09820,AT5G03300]
   note:ADK is in fact phosphorylating CK ribosides. [...] All of the CK ribosides analyzed (iPR, ZR, cZR, and dihydrozeatin riboside [DZR]) showed significant accumulation in both sADK and amiADK plants.
77. rx00336 (biochemical reaction): cZ + UDP-Glc => cZ-glucosides
   modifier: UGT[AT1G22400,AT2G36750,AT2G36800,AT5G05860,AT5G05870]
   KEGG ath00908
   note:UGT76C1 and UGT76C2 recognized all cytokinins and glucosylated the hormones at the N7 and N9 positions. UGT85A1, UGT73C5, and UGT73C1 recognized trans-zeatin and dihydrozeatin, which have an available hydroxyl group for glucosylation and formed the O-glucosides.
78. rx00670 (non-covalent binding): VPg [cytoplasm] (s_VPg_cyt_pa) + TIP1-2[AT3G26520] => TIP1-2|VPg
   note:To gain insights about the interaction between potyviral NIa and the host cell during infection, we constructed Tobacco etch virus (TEV, genus Potyvirus) infectious clones in which the VPg or the NIaPro domains of NIa were tagged with the affinity polypeptide Twin-Strep-tag and identified the host proteins targeted by the viral proteins by affinity purification followed by mass spectrometry analysis (AP-MS). note:fix-form:complex-substrate-active
79. rx00345 (biochemical reaction): DZ-riboside => DZ-ribotide
   modifier: ADK[AT3G09820,AT5G03300]
   note:ADK is in fact phosphorylating CK ribosides. [...] All of the CK ribosides analyzed (iPR, ZR, cZR, and dihydrozeatin riboside [DZR]) showed significant accumulation in both sADK and amiADK plants.
80. rx00384: AHK2,3,4[AT1G27320,AT2G01830,AT5G35750] [endoplasmic reticulum] (s_AHK234_er_p) => AHK2,3,4[AT1G27320,AT2G01830,AT5G35750] [endoplasmic reticulum] (s_AHK234_er_pa)
   modifier: tZ
81. rx00385: AHK2,3,4[AT1G27320,AT2G01830,AT5G35750] [endoplasmic reticulum] (s_AHK234_er_p) => AHK2,3,4[AT1G27320,AT2G01830,AT5G35750] [endoplasmic reticulum] (s_AHK234_er_pa)
   modifier: cZ
82. rx00386: AHK2,3,4[AT1G27320,AT2G01830,AT5G35750] [endoplasmic reticulum] (s_AHK234_er_p) => AHK2,3,4[AT1G27320,AT2G01830,AT5G35750] [endoplasmic reticulum] (s_AHK234_er_pa)
   modifier: DZ
83. rx00387: AHK2,3,4[AT1G27320,AT2G01830,AT5G35750] [endoplasmic reticulum] (s_AHK234_er_p) => AHK2,3,4[AT1G27320,AT2G01830,AT5G35750] [endoplasmic reticulum] (s_AHK234_er_pa)
   modifier: iP
84. rx00001 (biochemical reaction): L-Met => SAMe [cytoplasm] (s_SAMe_cyt_m)
   modifier: SAMS[AT1G02500,AT2G36880,AT3G17390,AT4G01850] [cytoplasm]
85. rx00100 (non-covalent binding): NIMIN[AT1G02450,AT1G09415,AT3G25882] + NPR1[AT1G64280] [nucleus] (s_NPR1_nuc_pa) => NIMIN|NPR1
86. rx00002 (biochemical reaction): SAMe [cytoplasm] (s_SAMe_cyt_m) => ACC
   modifier: ACS[AT1G01480,AT2G22810,AT3G49700,AT3G61510,AT4G08040,AT4G11280,AT4G26200,AT4G37770,AT5G65800] [cytoplasm] (s_ACS_cyt_pa)
87. rx00003 (biochemical reaction): ACC => ET
   modifier: ACO[AT1G05010,AT1G12010,AT1G62380,AT1G77330,AT2G19590,SOTUB07G018820.1.1] [cytoplasm]
88. rx00014 (biochemical reaction): ROS [chloroplast] + ALA => MDA
   note:(E)nzymatic oxidation of ALA leads to JA synthesis, whereas its nonenzymatic oxidation by ROS generates MDA. [...] The oxidation of TFAs by ROS leads to the generation of many lipid oxidation products including MDA
89. rx00020 (biochemical reaction): Thr => Ile
   modifier: OMR1[AT3G10050]
90. rx00026 (biochemical reaction): ALA => 13-HPOT
   modifier: LOX[AT1G17420,AT1G55020,AT1G67560,AT1G72520,AT3G22400,AT3G45140,SOTUB03G034620.1.1] [chloroplast]
91. rx00029 (biochemical reaction): 13-HPOT => 12,13-EOT
   modifier: AOS[AT5G42650]
92. rx00030 (biochemical reaction): 12,13-EOT => OPDA [chloroplast]
   modifier: AOC[AT1G13280,AT3G25760,AT3G25770,AT3G25780]
93. rx00033 (biochemical reaction): OPDA [peroxisome] => OPC8
   modifier: OPR[AT1G76680,AT1G76690,AT2G06050]
94. rx00107 (non-covalent binding): potyvirus [cytoplasm] (s_potyvirus_cyt_pa) + TNL[unknown] => R-gene|potyvirus
95. rx00110 (non-covalent binding): CUL[AT1G02980,AT1G43140,AT4G02570] + RBX[AT3G42830,AT5G20570] + ASK[AT1G06390,AT1G75950,AT5G42190] => (nothing)
96. rx00034 (biochemical reaction): OPC8 => OPC8-CoA
   modifier: OPCL1[AT1G20510]
97. rx00035 (biochemical reaction): OPC8-CoA => OPC6-CoA
   modifier: ACX[AT1G06290,AT2G35690,AT4G16760,AT5G65110,SOTUB10G008540.1.1] [peroxisome] (s_ACX_per_pa)
98. rx00036 (biochemical reaction): OPC6-CoA => OPC4-CoA
   modifier: MFP[AT3G06860,AT3G15290,AT4G29010]
99. rx00037 (biochemical reaction): OPC4-CoA => JA-CoA
   modifier: KAT[AT1G04710,AT2G33150,AT5G48880]
100. rx00038 (biochemical reaction): JA-CoA => JA [peroxisome]
   modifier: ACH[AT2G30720,AT5G48370]
101. rx00040 (biochemical reaction): JA [cytoplasm] => MeJA
   modifier: JMT[AT1G19640]
102. rx00041 (biochemical reaction): Ile + JA [cytoplasm] => JA-Ile
   modifier: JAR[AT2G46370,AT4G03400]
103. rx00042 (biochemical reaction): JA-Ile => 12-OH-JA-Ile
   modifier: CYP94[AT2G27690,AT3G48520]
104. rx00056 (biochemical reaction): MeSA => SA [cytoplasm]
   modifier: MES[AT2G23560,AT2G23580,AT2G23600,AT2G23620,AT4G37150,PGSC0003DMG400000756,SOTUB02G012040.1.1]
105. rx00620 (non-covalent binding): VPg [cytoplasm] (s_VPg_cyt_pa) + OBE2[AT5G48160] => OBE2|VPg
   note:The results (Table 1) showed that VPg proteins of PSbMV, LMV, and TuMV, but not TEV, interacted with products of At5g48160 and At3g07780 (named PVIP1 and PVIP2) and of PVIPp and PVIPnb. note:fix-form:complex-substrate-active
106. rx00069 (biochemical reaction): Chor => IsoChor [chloroplast]
   modifier: ICS[AT1G18870,AT1G74710]
107. rx00073 (biochemical reaction): Chor => Prep [chloroplast]
   modifier: CM[AT1G69370,AT3G29200,AT5G10870]
108. rx00077 (biochemical reaction): CA [chloroplast] => BA [chloroplast]
   modifier: AAO[AT1G04580,AT2G27150,AT5G20960] [chloroplast]
109. rx00078 (biochemical reaction): BA [chloroplast] => SA [chloroplast]
   modifier: BA2H[unknown]
110. rx00459 (non-covalent binding): MYC2[AT1G32640] [nucleus] (s_MYC2_nuc_pa) + PYL[AT1G01360,AT2G40330] [cytoplasm] (s_PYL_cyt_p) => MYC|PYL
   note:PYL6 and MYC2 interact in yeast two hybrid assays and the interaction is enhanced in the presence of ABA. PYL6 and MYC2 interact in planta based on bimolecular fluorescence complementation and co-immunoprecipitation of the proteins
111. rx00083 (biochemical reaction): SA [cytoplasm] => MeSA
   modifier: SAMC[AT1G34065,AT4G39460]
112. rx00547: ATG1A[AT3G61960] [cytoplasm] (s_ATG1A_cyt_pa) => ATG1A[AT3G61960] [cytoplasm] (s_ATG1A_cyt_p)
   modifier: TORC1
   note:mTORC1 inhibits Ulk1 activation by phosphorylating Ulk1 Ser 757
113. rx00086 (biochemical reaction): SA [cytoplasm] => SAG
   modifier: SAGT[AT2G43820,AT2G43840]
114. rx00131 (biochemical reaction): (nothing) => ROS [mitochondrion]
   modifier: SOD[AT1G08830,AT1G12520,AT2G28190,AT3G56350,AT5G18100] [mitochondrion]
115. rx00132 (biochemical reaction): O2 => ROS [extracellular]
   modifier: RBOH[AT1G09090,AT1G19230,AT1G64060,AT3G45810,AT4G11230,AT4G25090,AT5G07390,AT5G47910,AT5G51060,AT5G60010,SOTUB06G025550.1.1,SOTUB06G025580.1.1,SOTUB08G028720.1.1] [apoplast] (s_RBOH_ap_pa)
116. rx00134 (biochemical reaction): e- => ROS [chloroplast]
   modifier: CO2-deficiency [chloroplast] (s_CO2deficiency_chl_pra)
117. rx00264 (biochemical reaction): Geranylgeranyl-PP => ent-Copalyl-PP
   modifier: CPS[AT4G02780,SOTUB06G034690.1.1]
   KEGG map00904
118. rx00265 (biochemical reaction): ent-Copalyl-PP => ent-Kaurene
   modifier: KS[AT1G79460]
   KEGG map00904
119. rx00266 (biochemical reaction): ent-Kaurene => ent-Kaurenoic acid
   modifier: KO[AT5G25900]
   KEGG map00904
120. rx00267 (biochemical reaction): ent-Kaurenoic acid => GA12
   modifier: KAO1,2[AT1G05160,AT2G32440]
   KEGG map00904
121. rx00268 (biochemical reaction): GA12 => GA9
   modifier: GA20ox[AT1G44090,AT1G60980,AT4G25420,AT5G07200,AT5G51810,SOTUB01G031210.1.1,SOTUB03G007160.1.1,SOTUB09G017710.1.1,SOTUB10G011620.1.1,SOTUB11G029030.1.1]
   KEGG map00904
122. rx00269 (biochemical reaction): GA12 => GA20
   modifier: GA20ox[AT1G44090,AT1G60980,AT4G25420,AT5G07200,AT5G51810,SOTUB01G031210.1.1,SOTUB03G007160.1.1,SOTUB09G017710.1.1,SOTUB10G011620.1.1,SOTUB11G029030.1.1]
   KEGG map00904
123. rx00270 (biochemical reaction): GA9 => GA
   modifier: GA3ox[AT1G15550,AT1G80330,AT1G80340,AT4G21690,SOTUB06G023360.1.1]
   KEGG map00904
124. rx00271 (biochemical reaction): GA20 => GA
   modifier: GA3ox[AT1G15550,AT1G80330,AT1G80340,AT4G21690,SOTUB06G023360.1.1]
   KEGG map00904
125. rx00273 (biochemical reaction): GA => GA8
   modifier: C19-GA2ox[AT1G02400,AT1G30040,AT1G47990,AT1G78440,AT2G34555]
   KEGG map00904
126. rx00274 (biochemical reaction): GA => GA34
   modifier: C19-GA2ox[AT1G02400,AT1G30040,AT1G47990,AT1G78440,AT2G34555]
   KEGG map00904
127. rx00301 (biochemical reaction): GA => GA-methylester
   modifier: GAMT1,2[AT4G26420,AT5G56300]
128. rx00314 (biochemical reaction): β-Carotene => 9-cis-β-carotene
   modifier: D27[AT1G03055,OS11G0587000]
129. rx00317 (biochemical reaction): CL => CLA
   modifier: MAX1[AT2G26170]
130. rx00321 (biochemical reaction): HMBDP => DMAPP
   modifier: ISPH[AT4G34350]
131. rx00322 (biochemical reaction): DMAPP => iP-ribotide
   modifier: IPT1,3,4,5,6,7,8[AT1G25410,AT1G68460,AT3G19160,AT3G23630,AT3G63110,AT4G24650,AT5G19040]
   KEGG map00908
132. rx00693 (biochemical reaction): phospholipids [chloroplast] => ALA
   modifier: DAD1[AT2G44810]
   note:We show that the DAD1 gene encodes a particular phospholipase A1 (PLA1) lipolytic enzyme that catalyzes the initial step of JA biosynthesis.
133. rx00548: Growth [cytoplasm] (s_Growth_cyt_pr) => Growth [cytoplasm] (s_Growth_cyt_pra)
   modifier: TORC1
   note:Extensive research has demonstrated that TOR acts as a master regulator to sense and transduce nutrient, energy, hormone, growth factor and stress inputs into metabolic and biological processes that fuel cellular, tissue and organismal growth.
134. rx00396 (transport): OPDA [chloroplast] => OPDA [cytoplasm]
   modifier: JASSY[AT1G70480]
   note:While OPDA addition led to a sixfold increase in gating frequency on average, no significant change in gating frequency or any other determined channel characteristics was observed after addition of ethanol or JA (Fig. 6G)." (describing translocation of OPDA via JASSY)
135. rx00348 (biochemical reaction): UDP-Glc + DZ => DZ-glucosides
   modifier: UGT[AT1G22400,AT2G36750,AT2G36800,AT5G05860,AT5G05870]
   KEGG ath00908
   note:UGT76C1 and UGT76C2 recognized all cytokinins and glucosylated the hormones at the N7 and N9 positions. UGT85A1, UGT73C5, and UGT73C1 recognized trans-zeatin and dihydrozeatin, which have an available hydroxyl group for glucosylation and formed the O-glucosides.
136. rx00643 (biochemical reaction): iP => iP-riboside
   KEGG r08072, KEGG ath00908, KEGG map00908
   note:In the two-step pathway, cytokinin ribotides are successively converted to the their ribosides and free bases, by as yet unidentified enzymes.
137. rx00644 (biochemical reaction): tZ => tZ-riboside
   KEGG r08073, KEGG ath00908, KEGG map00908
   note:In the two-step pathway, cytokinin ribotides are successively converted to the their ribosides and free bases, by as yet unidentified enzymes.
138. rx00018 (non-covalent binding): JAZ[AT1G17380,AT1G19180,AT1G30135,AT1G48500,AT1G70700,AT1G72450,AT1G74950,AT2G34600,AT3G17860,AT3G43440,AT5G13220,AT5G20900] [nucleus] + EIN3(like)[AT2G27050,AT3G20770] [nucleus] (s_EIN3like_nuc_pa) => EIN3(like)|JAZ
139. rx00043 (non-covalent binding): JA-Ile + COI1[AT2G39940] [nucleus] => COI1|JA-Ile|SCF
140. rx00645 (biochemical reaction): DZ => DZ-riboside
   KEGG r08074, KEGG ath00908, KEGG map00908
   note:In the two-step pathway, cytokinin ribotides are successively converted to the their ribosides and free bases, by as yet unidentified enzymes.
141. rx00646 (biochemical reaction): cZ => cZ-riboside
   KEGG r08080, KEGG ath00908, KEGG map00908
   note:In the two-step pathway, cytokinin ribotides are successively converted to the their ribosides and free bases, by as yet unidentified enzymes.
142. rx00636 (non-covalent binding): VPg [cytoplasm] (s_VPg_cyt_pa) + CI => CI|VPg
   note:The present BiFC study clearly demonstrates a CI self-interaction and interactions with all of the other PPV proteins directly in planta. note:fix-form:complex-substrate-activefix-form:complex-substrate-active
143. rx00357 (biochemical reaction): tZ-riboside => tZ-ribotide
   modifier: ADK[AT3G09820,AT5G03300]
   note:ADK is in fact phosphorylating CK ribosides. [...] All of the CK ribosides analyzed (iPR, ZR, cZR, and dihydrozeatin riboside [DZR]) showed significant accumulation in both sADK and amiADK plants.
144. rx00360 (biochemical reaction): UDP-Glc + tZ => tZ-glucoside
   modifier: UGT[AT1G22400,AT2G36750,AT2G36800,AT5G05860,AT5G05870]
   KEGG ath00908
   note:UGT76C1 and UGT76C2 recognized all cytokinins and glucosylated the hormones at the N7 and N9 positions. UGT85A1, UGT73C5, and UGT73C1 recognized trans-zeatin and dihydrozeatin, which have an available hydroxyl group for glucosylation and formed the O-glucosides.
145. rx00647 (biochemical reaction): iP-ribotide => iP-riboside
   KEGG r08069, KEGG ath00908, KEGG map00908
   note:In the two-step pathway, cytokinin ribotides are successively converted to the their ribosides and free bases, by as yet unidentified enzymes.
146. rx00648 (biochemical reaction): tZ-ribotide => tZ-riboside
   KEGG r08070, KEGG ath00908, KEGG map00908
   note:In the two-step pathway, cytokinin ribotides are successively converted to the their ribosides and free bases, by as yet unidentified enzymes.
147. rx00651 (biochemical reaction): DZ-ribotide => DZ-riboside
   KEGG r08071, KEGG ath00908, KEGG map00908
   note:In the two-step pathway, cytokinin ribotides are successively converted to the their ribosides and free bases, by as yet unidentified enzymes.
148. rx00652 (biochemical reaction): cZ-ribotide => cZ-riboside
   KEGG r08079, KEGG ath00908, KEGG map00908
   note:In the two-step pathway, cytokinin ribotides are successively converted to the their ribosides and free bases, by as yet unidentified enzymes.
149. rx00695: Phenolics production => Phenolics production
   modifier: p-Coumaric acid
   note:This group [Plant Phenolics] includes metabolites derived from the condensation of acetate units (e.g. terpenoids), those produced by the modification of aromatic amino acids (e.g. phenyl-propanoids; cinnamic acids, lignin precursors, hydroxybenzoic acids, catechols and coumarins),fiavanoids, isofiavanoids and tannins (dihydroxy-phenols and flavanols polymerized by the action of peroxidases and polyphenoloxidases).

This is PSSTODO (SBML model, repository NIB-SI/skm-pss-adapters). (part 3 of 9)